Pathway figure: Interferon beta signaling pathway
Paper: The molecular study of IFNβ pleiotropic roles in MS treatment. Maryam Kay, et al. Iran J Neurol. 2013;12(4):149-156. PMC3829308, F1
Text mining of the figure suggests these Homo sapiens genes: TYK2, IFNAR2, IFNAR1
